# Ltf
Organism: Mus musculus
Protein name: Lactotransferrin

Receptors in cell-cell communication lists:
Lrp11 (Low-density lipoprotein receptor-related protein 11): listed by Baccin 2020, Cain 2020, ConnectomeDB2025, LIANA mouse consensus, NicheNet v1, OmniPath ligrecextra, Skelly 2018; inferred from the human pair; stimulation; secreted ligand; curators' verdict: not expressed; PMID 1464627, 14596620
Lrp1 (Prolow-density lipoprotein receptor-related protein 1): listed by Baccin 2020, Cain 2020, ConnectomeDB2025, LIANA mouse consensus, NicheNet v1, Skelly 2018; inferred from the human pair; secreted ligand; curators' verdict: correct; PMID 1464627, 15178744
Tfrc (Transferrin receptor protein 1): listed by Cain 2020, LIANA mouse consensus, OmniPath ligrecextra, Skelly 2018; PMID 32196115
Gp9 (Platelet glycoprotein IX): listed by Cain 2020, OmniPath ligrecextra, Skelly 2018
Gpr162 (Probable G protein-coupled receptor 162): listed by Cain 2020, OmniPath ligrecextra, Skelly 2018
A0A0R4J0I9: listed by OmniPath ligrecextra; stimulation; PMID 15178744, 1464627
Ager (Advanced glycation end product-specific receptor): listed by LIANA mouse consensus
Boc (Brother of CDO): listed by LIANA mouse consensus
Igdcc4 (Immunoglobulin superfamily DCC subclass member 4): listed by LIANA mouse consensus
Il1rl1 (Interleukin-1 receptor-like 1): listed by LIANA mouse consensus
Lrp2 (Low-density lipoprotein receptor-related protein 2): listed by ConnectomeDB2025; inferred from the human pair; PMID 1464627
Ntrk1 (High affinity nerve growth factor receptor): listed by NicheNet v1; predicted
Tnfrsf11b (Tumor necrosis factor receptor superfamily member 11B): listed by LIANA mouse consensus
Treml2 (Trem-like transcript 2 protein): listed by LIANA mouse consensus